Regulon: CAC2 regulon
Organism: Saccharomyces cerevisiae S288c
Source: YEASTRACT+
Targets: 553 genes: 0 with DNA binding evidence, 553 with expression evidence, 0 with both
Sign: positive means that the factor raises the gene's expression
Systematic name: YML102W
Product: Cac2p

Microarray analysis - WT vs TF Deletion (indirect evidence; Reimand 2010, PMID 20385592). Strain BY4741; S288C; R1158. Condition: Standard YPD conditions Dataset ewxtracted from The Longhorn Array Database (LAD). Transcription factor gene deletion. Genes negatively regulated (226):
PAU8, YBR116C, DTR1, YPC1, PAU24, KAR4, ATG22, FUS1, FRM2, TAH1, PAU3, YDL129W, SNA4, STP4, GPM2, YDR095C, CSN9, YDR239C, BUD26, YDR269C, MUS81, DIT2, STE14, BNA7, TSA2,
PAU10, PAU2, MEI4, PIC2, GPP2, AST2, YER188W, DDI3, SNZ3, THI5, YFL040W, AGX1, PAU5, HSP12, YFL012W, GSY1, RRT5, SAP155, PAU11, ZRT1, HOS2, VPS73, YGL039W, AGA2, CGR1,
BRP1, STF2, UGA1, SCM4, VMA21, FHN1, TPO2, YGR139W, THI4, PEX35, MPC3, RIE1, PAU12, PAU13, DFP4, SPO11, YHI9, CUP1-1, YHR054C, ANS1, YHR140W, YHR180W, PAU14, IMA3, REV7,
DCG1, NRE1, YIR042C, PAU1, ELO1, FMP33, INO1, BNA1, VPS25, THI11, STE3, YKL177W, YKL162C, RRP14, MSN4, CSE4, CCE1, FMP46, ECM4, PAU18, UBI4, RIX7, YLR031W, PAU23, EMA19,
XYL2, YLR112W, DCN1, GID11, YKE2, COA4, SYM1, YLR252W, NDL1, YLR296W, YLR297W, CDA1, YLR317W, YLR326W, TMA10, REC102, SPO77, GAS2, YLR345W, GRX8, CTR3, RIF2, NBP1, YLR460C, PAU4,
YML131W, TAF13, YML083C, HUG1, SPC2, CYB2, CAT2, VPS71, SPO20, RCH1, YET2, YMR052C-A, ISF1, YMR090W, YMR122C, GAT2, YMR181C, SPG5, FUS2, SAP30, YMR306C-A, PAU19, DDI2, THI12, PRM1,
YNL134C, MLS1, POR1, YNL034W, EFM6, SPO1, IDP3, MPP6, AGA1, BIO3, YNR064C, PAU6, YOL163W, PAU20, HXT11, GAS4, PTH4, NDJ1, IZH4, ATG34, YSP3, TMC1, PEX27, SPR2, DSC3,
MCP1, OSW1, YOR292C, UAF30, UBC11, ALD4, YOR387C, YOR389W, PAU21, YPL278C, YPL088W, SGF11, MET31, YPL035C, CIT3, YPR077C, POP5, NTG1, ERP2, PAU7, YAR053W, BNA4, PRX1, YBR012C, GRX7,
ARG3, NUP82, LOH1, YDR034C-C, YDR210W-A, YGR109W-A, YIL080W, YLR410W-A, YML040W, YOL103W-A, HXT12, YOR142W-B, YOR192C-A, YOR343W-A, YPL257W-A, YBL005W-A, YBL101W-A, YCL020W, YDR261W-A, YFL002W-B, YGR161W-A, YGR161W-B, YML045W-A, YFL013W-A, YIL082W,
YLL047W

Microarray analysis - WT vs TF Deletion (indirect evidence; Reimand 2010, PMID 20385592). Strain BY4741; S288C; R1158. Condition: Standard YPD conditions Dataset ewxtracted from The Longhorn Array Database (LAD). Transcription factor gene deletion. Genes positively regulated (327):
GRS1, ARA1, TOS1, GDT1, PGI1, YBR220C, HIS7, SPO23, TSC10, SSH1, PHO89, VAC17, HIS4, PGK1, YCR013C, THR4, CPR4, PAT1, TUP1, AIM6, SSB1, YDL228C, GCS1, RPO21, PPH21,
VCX1, PCL2, PMT1, NAT1, ARP2, SES1, RPC11, IPT1, SED1, RLI1, TMS1, VBA4, SAN1, SWI5, CCT6, ADK1, GIC2, GPI8, SVF1, PAL1, ARO10, PHO8, SAM2, RMD6, GLY1,
GDA1, RAD23, GCD11, SAH1, HIS1, FCY2, FCY21, VHR2, ALD5, MET6, TMN3, SCS2, YER152C, OXA1, MYG1, PAB1, BMH1, PDA1, EMP47, SEC53, VTC2, YFR006W, CDC14, RSC8, DUG1,
RET2, HXK2, GUS1, VRG4, MDS3, HUR1, ARO2, ARC1, GUP1, HNM1, AFT1, LEU1, TIM21, YGR054W, PDC6, CLB1, ASN2, MRPS35, RBG2, ADE3, ZPR1, YGR219W, YGR228W, ENO1, COQ6,
ZUO1, YRF1-3, EFM1, MRP4, LAG1, SPO13, DED81, YHR020W, THR1, SSZ1, GGA2, YCK1, MRPL6, GND1, BAT1, UBP7, SIM1, ICE2, SER33, TIM44, EPS1, ERG20, SFH5, YJR015W, ILV3,
KCH1, IME1, MNS1, HOM6, BAT2, SAC1, PRS1, SHE2, OAC1, YKL115C, YKL030W, MAE1, AUR1, VPS1, PRY2, NAP1, CCP1, SIS2, MTD1, SRP40, PTR2, DPS1, AAT2, SHM2, ALT1,
PDC5, ACS2, CBF5, TOS4, YLR198C, MSS51, TUB4, NEJ1, SFH1, NUP2, BUD8, ILV5, ADE13, PSY3, SEC61, YLR379W, VAC14, YLR400W, DUS3, SFP1, CRN1, CAR2, ERO1, TUB3, PHO84,
CAC2, CUE4, ALO1, TUB1, TCB3, GAL80, YMD8, YOX1, CDC5, PLB2, ERG5, YMR027W, MSN2, MOT3, ADH3, AIP1, UTP15, ILV2, ASC1, ADE17, POM152, RIM11, DDR48, CLN1, TOM40,
GAS3, BCH1, DFG5, PRP24, DSK2, LCB1, GAS1, ERR3, VNX1, MCK1, MRPS18, TOS6, MID1, RFC3, PCL1, CAF40, SEC21, CAF120, LYP1, CRS1, ZWF1, KEX2, YNL235C, ADE12, ALG9,
SSB2, WHI3, SRP1, TDA7, DMA2, MET4, APP1, MKS1, MLF3, ARP5, MSG5, COG5, SLM2, BCL1, PUB1, YNR021W, DBP6, LYS9, BRE5, POP2, HOL1, MCH4, ITR2, WRS1, PRS5,
GPD2, YOL057W, SPE2, MDM38, TAT2, CSI2, RTS1, YOR015W, AKR2, HIR2, WHI2, LPX1, SER1, BFR1, YOR199W, YOR218C, MKK1, GCD1, VPH1, MCH5, YOR309C, NOP58, GNT1, PRO2, FRT1,
MSC6, GDS1, VTS1, PDE2, MRS6, NDD1, GDH1, FEX1, ERR2, APM1, CLN2, RVB2, FAS2, SRP72, RKM1, MRN1, MEX67, SVS1, TGS1, SYH1, SSU1, SEC16, TIM50, ALD6, CAM1,
SVL3, SWI1, GLN1, TKL1, RDS3, RRP9, NCA2, KRE6, RBG1, ADE1, KIN3, MAP2, YBL083C, YBL077W, PIN4, FUI1, HEK2, SLA1, HTB2, MNN2, TAT1, GYP6, KAR2, YBR219C, LYS20,
LYS21, AAP1
